mannitol PTS permease (PTS system mannitol-specific EIICBA component, mtlA, UniProt P00550)

Organism: Escherichia coli K-12
EC: 2.7.1.69; 2.7.1.-
Copies in the complex: 2

Function:
Involved in transporter activity. The phosphoenolpyruvate-dependent sugar phosphotransferase system (sugar PTS), a major carbohydrate active -transport system, catalyzes the phosphorylation of incoming sugar substrates concomitantly with their translocation across the cell membrane. This system is involved in mannitol transport.

Transport:
Mannitol [Periplasmic Space] + HPr - phosphorylated [Cytosol] => Mannitol 1-phosphate [Cytosol] + HPr [Cytosol]; enzyme in Inner Membrane
Diacetylchitobiose [Periplasmic Space] + HPr - phosphorylated [Cytosol] => Diacetylchitobiose-6-phosphate [Cytosol] + HPr [Cytosol]; enzyme in Inner Membrane

Reactions it takes part in:
mannitol-specific PTS enzyme: IIA, IIB and IIC components => mannitol PTS permease